Pathway figure: Putative effects of prolyl hydroxylase domain-containing enzyme inhibitors (PHI) in innate immune response.Notes: Hypoxia, inflammation, and innate immunity have intertwined relationships
Paper: Therapeutic inhibition of prolyl hydroxylase domain-containing enzymes in surgery: putative applications and challenges. Jonathan Michael Harnoss, et al. Hypoxia (Auckl). 2015;3:1-14. PMC5045068, F4

Caption: The putative effects of prolyl hydroxylase domain-containing enzyme inhibitors (PHI) in innate immune response.Notes: Hypoxia, inflammation, and innate immunity have intertwined relationships. Hypoxia-inducible factor (HIF) stabilization by PHI may enhance the adhesion and migration of hypoxic myeloid cells (through beta 2-integrin transcription), and is indispensable for myeloid-cell adenosine triphosphate (ATP) generation, survival, aggregation, and invasion in inflamed tissues. Hypoxia-inducible factor 1 alpha (HIF1α) stabilization likewise stimulates bactericidal effectors of the innate immune response such as tumor necrosis factor alpha (TNFα) and nitric oxide synthase (iNOS) (producing nitric oxide [NO]), and promotes neutrophil survival via nuclear factor kappa-light-chain-enhancer of activated B cells (NF-κB). The NF-κB pathway is directly amplified by HIF1α, as well as indirectly through the induction of toll-like receptors (TLR). PHIs may likewise induce inhibitor of nuclear factor kappa-B kinase subunit beta (IKKβ), a promoter of proinflammatory NF-κB. In a reciprocal self-reinforcing process, NF-κB directly stimulates HIF1α transcription.Abbreviation: β2-integrin, beta 2-integrin.
